CEP170 (centrosomal protein 170kDa)
Signalling relations curated in SPIKE. Organism: Homo sapiens.

Upstream: ATM regulates (effect not stated) CEP170 by phosphorylation [Matsuoka 2007, PMID 17525332]
Interacts with: YWHAZ [PMID 15161933]; DISC1 (Y2H) [PMID 17043677, 17145710]; CFTR (Y2H) [PMID 17145710]